Pathway figure: Schematic showing the involving cAMP-PI3K-PKB-MEK-ERK1/2-TRPC6 signal transduction pathway
Paper: cAMP Activates TRPC6 Channels via the Phosphatidylinositol 3-Kinase (PI3K)-Protein Kinase B (PKB)-Mitogen-activated Protein Kinase Kinase (MEK)-ERK1/2 Signaling Pathway. Bing Shen, et al. J Biol Chem. 2011 Jun 3;286(22):19439-19445. PMC3103323, F7
Possible Homo sapiens genes, matched automatically to the figure's text: TRPC6, PRKG1, RAPGEF3, PIK3R5, PRKAR1B, PRKAR1A, PIK3CA, AKT1, PRKACG, PIK3R3, MAPK1, PIK3CD, PIK3CG, PIK3R6, PIK3R4, PRKAR2A, PRKAR2B, PRKACA, PRKACB, MAPK3, PIK3CB, MAP2K1, MAP2K2

Caption: Schematic showing the involving cAMP-PI3K-PKB-MEK-ERK1/2-TRPC6 signal transduction pathway. PDEs, phosphodiesterases; 8-pCPT-2′-O-Me-cAMP, 8-(4-chlorophenylthio)-2′-O-Me-cAMP.
